Pathway: CDP-diacylglycerol degradation
Organism: Mycobacterium tuberculosis (strain ATCC 25618 / H37Rv)

Class: Phospholipid metabolism

Sub-pathway: phosphatidate from CDP-diacylglycerol
Step 1 of 1: Probable CDP-diacylglycerol pyrophosphatase, gene cdh (Rv2289), UniProt P9WPG9, EC 3.6.1.26
  a CDP-1,2-diacyl-sn-glycerol + H2O = a 1,2-diacyl-sn-glycero-3-phosphate + CMP + 2 H(+) [RHEA:15221]
  Location: Cell membrane; Single-pass membrane protein
